EIF3F (eukaryotic translation initiation factor 3, subunit F)
Signalling relations curated in SPIKE. Organism: Homo sapiens.

Member of: eIF3 subunits complex (complex)
Upstream: CDK11A inhibits (-) EIF3F by phosphorylation [Shi 2009, PMID 19245811]
Upstream: CDK11B inhibits (-) EIF3F by mrna stability [Shi 2009, PMID 19245811]
Interacts with: EIF3A (Y2H) [PMID 17145710, 17353931]; EIF3M (Y2H) [PMID 16169070, 17145710]; PTN (IP) [PMID 16169070, 16713569]; CCNA1 (Y2H) [PMID 17145710]; CFLAR (Y2H) [PMID 17145710, 17353931]; HAX1 (IP) [PMID 16189514]; YWHAZ [PMID 15161933]; VCL (IP) [PMID 16189514]; HLA-B (Y2H) [PMID 17145710, 17353931]; HLA-C (Y2H) [PMID 17145710]; UBC (IP) [PMID 18354498]; GLE1 (IP) [PMID 18724935]; FBXO32 [PMID 18354498]; EIF1B (Y2H) [PMID 17145710, 17353931]; TSC1 (Y2H) [PMID 17355907]; DKC1 (IP) [PMID 16169070]; TRAF6 (Y2H) [PMID 17145710, 17353931]; CDK11B [PMID 19245811]; SGK1 (Y2H) [PMID 17145710, 17353931]; CCR5 (Y2H) [PMID 17145710]; EIF3B (IP) [PMID 19245811]; SMAD9 (IP) [PMID 15231748, 16189514]; MCC (Y2H) [PMID 17145710]; EEF1A1 (IP) [PMID 16169070]